TRNA-queuosine biosynthesis in Erythrobacter litoralis (strain HTCC2594)

Class: tRNA modification

Member: S-adenosylmethionine:tRNA ribosyltransferase-isomerase, gene queA (ELI_05590), UniProt Q2NAT1, EC 2.4.99.17
  7-aminomethyl-7-carbaguanosine(34) in tRNA + S-adenosyl-L-methionine = epoxyqueuosine(34) in tRNA + adenine + L-methionine + 2 H(+) [RHEA:32155]
  Location: Cytoplasm
  Evidence for the pathway: by sequence model
